BHLHA15 (basic helix-loop-helix family member a15)
Homo sapiens, CollecTRI

Content: signed transcription factor to target gene interactions collected from curated and text-mined resources

Activated targets (4):
- RAB3D (RAB3D, member RAS oncogene family): ExTRI, IntAct, NTNU curated; PMID 20038531
- TYR (tyrosinase): GEREDB; PMID 19938076
- GJB1 (gap junction protein beta 1): ExTRI, GEREDB, GOA; PMID 12829745, 15024058
- CDKN1A (cyclin dependent kinase inhibitor 1A): ExTRI, GEREDB; PMID 18762186

Repressed targets (2):
- INS (insulin): GEREDB; PMID 11714718
- KRT20 (keratin 20): ExTRI, NTNU curated; PMID 15024058

Targets with no sign in the literature, counted as activated by default (14):
- APOE (apolipoprotein E): ExTRI; PMID 24549397
- FGF21 (fibroblast growth factor 21): ExTRI; PMID 24549397
- SCT (secretin): GEREDB; PMID 16888194
- GJB2 (gap junction protein beta 2): ExTRI; PMID 12829745
- AGFG1 (ArfGAP with FG repeats 1): ExTRI; PMID 20038531
- KRT19 (keratin 19): ExTRI; PMID 15024058
- NKX2-5 (NK2 homeobox 5): GEREDB; PMID 15486975
- POSTN (periostin): GEREDB; PMID 15922993
- EPO (erythropoietin): GEREDB; PMID 8663540
- GATA4 (GATA binding protein 4): GEREDB; PMID 15486975
- MIB1 (MIB E3 ubiquitin protein ligase 1): ExTRI; PMID 23478405
- RAB26 (RAB26, member RAS oncogene family): IntAct; PMID 20038531
- CDH1 (cadherin 1): GEREDB; PMID 17690559
- FPR2 (formyl peptide receptor 2): ExTRI; PMID 20038531
